SEED subsystem: Trehalose Uptake and Utilization

Trehalose (alpha-D-glucopyranosyl-alpha-D-glucopyranoside) is a non-reducing disaccharide that has been found in many organisms able to withstand almost complete desiccation, including bacteria, fungi, protozoa, plants and invertebrates.
Trehalose serves as storage carbohydrate and is one of the most effective substances, known to protect membranes against the deleterious effects of dehydration, most likely by interaction of the hydroxyl groups of trehalose with the phosphate head groups of the phospholipids.

=====VARIANTS:====================

1.0 – organisms possessing the trehalose uptake and utilization system;
1.x – missing gene in the pathway of trehalose uptake and utilization;
2.0 – Shewanella-like trehalose uptake and utilization system: TreA+treP+omp_tre+treR-II;
3.0 - Putative_Trehalose_utilization_system;
4.0 - Utilization only - organisms have both PGM and TP but missing a transporter;

-1 – no pathway in this organism;
0 – variant is not determined yet.

Active uptake systems for trehalose have been characterized in E. coli, Vibrio parahaemolyticus and Bacillus subtilis, acting as phosphoenolpyruvate sugar phosphotransferase (PTS) transporters, whereas in S. cerevisiae an H+-trehalose symporter has been described.
In the hyperthermophilic archaeon Thermococcus litoralis a binding protein-dependent ABC transporter for trehalose and maltose has recently been identified. The family of prokaryotic-binding protein-dependent ABC transport systems comprise two membrane proteins, forming the permeases, a dimeric ATP-binding protein and a substrate-binding protein located outside the cytoplasmic membrane. Contrary to Gram-negative bacteria, in Gram-positive and archaea bacteria the substrate-binding proteins are anchored by their lipidated N-terminus.

L. acidophilus NCFM has the ability to utilize trehalose as a primary carbohydrate source using a PTS transporter and carbohydrate hydrolase encoded within the genome.

In E. coli and B. subtilis, trehalose has been shown to be transported by a PTS, which translocates and phosphorylates trehalose via a specific EIICB-Tre and the EIIA-Glc of the glucose-PTS releasing trehalose-6-phosphate into the cell.
In L. acidophilus NCFM, trehalose appears to be transported by an EIIABC-Tre rather than by EIICB-Tre and EIIA-Glc. Based on genomic content, all of the trehalose-fermenting lactic acid bacteria available in the public database appear to utilize trehalose in a similar manner.

The resulting trehalose-6-phosphate is then subsequently hydrolyzed into glucose and glucose-6-phosphate by a trehalose-6-phosphate hydrolase (EC 3.2.1.93); these products can be used as substrates for glycolysis.

---------------Glucose uptake in B.subtilis:--------------------

Bacillus subtilis has at least three different pathways for glucose uptake. The first is the glucose-specific phosphoenolpyruvate-dependent phosphotransferase system (glucose-PTS), which is widespread among bacteria and plays an essential role in both the transport and the phosphorylation of glucose. Encoded by the ptsGHI operon, glucose-PTS is the predominant glucose uptake pathway of B. subtilis and promotes carbon catabolite regulation mediated by a master transcriptional regulator, CcpA.
The remaining two pathways are the non-PTS-type transporters GlcP and GlcU.
GlcP is a proton-dependent glucose/mannose symport permease and a member of the major facilitator superfamily. It's shown that cells lacking functional GlcP import 30% less glucose than wild-type cells and that GlcP contributes partially to glucose-promoted catabolite repression. The gene encoding GlcU and a downstream gdh gene encoding glucose dehydrogenase form an operon that is transcribed in forespores after the onset of sporulation. Thus, GlcU probably functions in forespores during sporulation or in germinating spores rather than in vegetative cells.

*********REFERENSES:**********************

1. Andersson U, Levander F, Radstrom P. Trehalose-6-phosphate phosphorylase is part of a novel metabolic pathway for trehalose utilization in Lactococcus lactis. J Biol Chem. 2001 Nov 16;276(46):42707-13. PMID: 11553642.

2. Barrangou R, Azcarate-Peril MA, Duong T, Conners SB, Kelly RM, Klaenhammer TR. Global analysis of carbohydrate utilization by Lactobacillus acidophilus using cDNA microarrays. Proc Natl Acad Sci U S A. 2006 Feb 27; PMID: 16505367.

3. T. Duong, R. Barrangou, W. M. Russell, and T. R. Klaenhammer
Characterization of the tre Locus and Analysis of Trehalose Cryoprotection in Lactobacillus acidophilus NCFM. Appl. Envir. Microbiol., February 1, 2006; 72(2): 1218 - 1225.

4. Schlosser, A. 2000. MsiK-dependent trehalose uptake in Streptomyces reticuli. FEMS Microbiol. Lett. 184:187-192.

5. Silva Z, Sampaio MM, Henne A, Bohm A, Gutzat R, Boos W, da Costa MS, Santos H. The high-affinity maltose/trehalose ABC transporter in the extremely thermophilic bacterium Thermus thermophilus HB27 also recognizes sucrose and palatinose. J Bacteriol. 2005 Feb;187(4):1210-8. PMID: 15687184

6. del Castillo, T., E. Duque, and J.L. Ramos. (2008). A set of activators and repressors control peripheral glucose pathways in Pseudomonas putida to yield a common central intermediate. J. Bacteriol. 190: 2331-2339.PMID:18245293

6a. del Castillo, T., J. L. Ramos, J. J. Rodrνguez-Herva, T. Fuhrer, U. Sauer, and E. Duque. 2007. Convergent peripheral pathways catalyze initial glucose catabolism in Pseudomonas putida: genomic and flux analysis. J. Bacteriol. 189:5142-5152.

Literature:
The high-affinity maltose/trehalose ABC transporter in the extremely thermophilic bacterium Thermus thermophilus HB27 also recognizes sucrose and palatinose. Silva Z Journal of bacteriology 2005 Feb, PMID 15687184
Global analysis of carbohydrate utilization by Lactobacillus acidophilus using cDNA microarrays. Barrangou R Proceedings of the National Academy of Sciences of the United States of America 2006 Mar 7, PMID 16505367
Trehalose-6-phosphate phosphorylase is part of a novel metabolic pathway for trehalose utilization in Lactococcus lactis. Andersson U The Journal of biological chemistry 2001 Nov 16, PMID 11553642